Wnt signaling pathway
Gastrointestinal Mesenchymal Neoplasms other than Gastrointestinal Stromal Tumors: Focusing on Their Molecular Aspects. Thomas P. Plesec. Patholog Res Int. 2011;2011:952569. PMC3042671, F2

Schematic of Wnt signaling pathway. In demoid tumors, mutations are usually found in the APC gene or CTNNB1 gene, which encodes β-catenin. Regardless of the primary defect, the end result is nuclear accumulation of β-catenin, which fails to undergo cytoplasmic degradation.
